Acrolein (part 22 of 29)
Homo sapiens, Comparative Toxicogenomics Database, MeSH D000171

- [Acrolein co-treated with methacrylaldehyde co-treated with alpha-pinene co-treated with Ozone] results in decreased expression of and results in increased oxidation of SETD6 mRNA (PMID 32699268)
- [Air Pollutants results in increased abundance of [Acrolein co-treated with methacrylaldehyde co-treated with alpha-pinene co-treated with Ozone]] which results in decreased expression of and results in increased oxidation of SETD6 mRNA (PMID 32699268)
- [Acrolein co-treated with methacrylaldehyde co-treated with alpha-pinene co-treated with Ozone] results in decreased expression of and results in increased oxidation of SF1 mRNA (PMID 32699268)
- [Air Pollutants results in increased abundance of [Acrolein co-treated with methacrylaldehyde co-treated with alpha-pinene co-treated with Ozone]] which results in decreased expression of and results in increased oxidation of SF1 mRNA (PMID 32699268)
- [Acrolein co-treated with methacrylaldehyde co-treated with alpha-pinene co-treated with Ozone] results in increased expression of SF3B4 mRNA (PMID 32699268)
- [Air Pollutants results in increased abundance of [Acrolein co-treated with methacrylaldehyde co-treated with alpha-pinene co-treated with Ozone]] which results in increased expression of SF3B4 mRNA (PMID 32699268)
- [Acrolein co-treated with methacrylaldehyde co-treated with alpha-pinene co-treated with Ozone] results in decreased expression of SFPQ mRNA (PMID 32699268)
- [Air Pollutants results in increased abundance of [Acrolein co-treated with methacrylaldehyde co-treated with alpha-pinene co-treated with Ozone]] which results in decreased expression of SFPQ mRNA (PMID 32699268)
- [Acrolein co-treated with methacrylaldehyde co-treated with alpha-pinene co-treated with Ozone] results in decreased expression of SFT2D2 mRNA (PMID 32699268)
- [Air Pollutants results in increased abundance of [Acrolein co-treated with methacrylaldehyde co-treated with alpha-pinene co-treated with Ozone]] which results in decreased expression of SFT2D2 mRNA (PMID 32699268)
- [Acrolein co-treated with methacrylaldehyde co-treated with alpha-pinene co-treated with Ozone] affects the expression of SFXN3 mRNA (PMID 32699268)
- [Air Pollutants results in increased abundance of [Acrolein co-treated with methacrylaldehyde co-treated with alpha-pinene co-treated with Ozone]] which affects the expression of SFXN3 mRNA (PMID 32699268)
- [Acrolein co-treated with methacrylaldehyde co-treated with alpha-pinene co-treated with Ozone] results in increased oxidation of SFXN5 mRNA (PMID 32699268)
- [Acrolein co-treated with methacrylaldehyde co-treated with Ozone] results in increased oxidation of SFXN5 mRNA (PMID 32845096)
- [Air Pollutants results in increased abundance of [Acrolein co-treated with methacrylaldehyde co-treated with alpha-pinene co-treated with Ozone]] which results in increased oxidation of SFXN5 mRNA (PMID 32699268)
- [Acrolein co-treated with methacrylaldehyde co-treated with alpha-pinene co-treated with Ozone] results in increased expression of SGMS1 mRNA (PMID 32699268)
- [Acrolein co-treated with methacrylaldehyde co-treated with Ozone] results in increased expression of SGMS1 mRNA (PMID 32845096)
- [Air Pollutants results in increased abundance of [Acrolein co-treated with methacrylaldehyde co-treated with alpha-pinene co-treated with Ozone]] which results in increased expression of SGMS1 mRNA (PMID 32699268)
- [Acrolein co-treated with methacrylaldehyde co-treated with alpha-pinene co-treated with Ozone] results in increased oxidation of SGSM3 mRNA (PMID 32699268)
- [Air Pollutants results in increased abundance of [Acrolein co-treated with methacrylaldehyde co-treated with alpha-pinene co-treated with Ozone]] which results in increased oxidation of SGSM3 mRNA (PMID 32699268)
- [Acrolein co-treated with methacrylaldehyde co-treated with alpha-pinene co-treated with Ozone] results in increased oxidation of SH2B1 mRNA (PMID 32699268)
- [Air Pollutants results in increased abundance of [Acrolein co-treated with methacrylaldehyde co-treated with alpha-pinene co-treated with Ozone]] which results in increased oxidation of SH2B1 mRNA (PMID 32699268)
- [Acrolein co-treated with methacrylaldehyde co-treated with alpha-pinene co-treated with Ozone] results in increased oxidation of SH3BGRL mRNA (PMID 32699268)
- [Air Pollutants results in increased abundance of [Acrolein co-treated with methacrylaldehyde co-treated with alpha-pinene co-treated with Ozone]] which results in increased oxidation of SH3BGRL mRNA (PMID 32699268)
- [Acrolein co-treated with methacrylaldehyde co-treated with Ozone] results in increased expression of SH3BP2 mRNA (PMID 32845096)
- [Acrolein co-treated with methacrylaldehyde co-treated with alpha-pinene co-treated with Ozone] results in decreased expression of SH3BP4 mRNA (PMID 32699268)
- [Air Pollutants results in increased abundance of [Acrolein co-treated with methacrylaldehyde co-treated with alpha-pinene co-treated with Ozone]] which results in decreased expression of SH3BP4 mRNA (PMID 32699268)
- [Acrolein co-treated with methacrylaldehyde co-treated with alpha-pinene co-treated with Ozone] results in increased oxidation of SH3GL1 mRNA (PMID 32699268)
- [Acrolein co-treated with methacrylaldehyde co-treated with Ozone] results in increased oxidation of SH3GL1 mRNA (PMID 32845096)
- [Air Pollutants results in increased abundance of [Acrolein co-treated with methacrylaldehyde co-treated with alpha-pinene co-treated with Ozone]] which results in increased oxidation of SH3GL1 mRNA (PMID 32699268)
- [Acrolein co-treated with methacrylaldehyde co-treated with alpha-pinene co-treated with Ozone] results in increased expression of SHMT1 mRNA (PMID 32699268)
- [Acrolein co-treated with methacrylaldehyde co-treated with Ozone] results in increased expression of SHMT1 mRNA (PMID 32845096)
- [Air Pollutants results in increased abundance of [Acrolein co-treated with methacrylaldehyde co-treated with alpha-pinene co-treated with Ozone]] which results in increased expression of SHMT1 mRNA (PMID 32699268)
- [Acrolein co-treated with methacrylaldehyde co-treated with alpha-pinene co-treated with Ozone] results in increased expression of and results in increased oxidation of SHMT2 mRNA (PMID 32699268)
- [Air Pollutants results in increased abundance of [Acrolein co-treated with methacrylaldehyde co-treated with alpha-pinene co-treated with Ozone]] which results in increased expression of and results in increased oxidation of SHMT2 mRNA (PMID 32699268)
- [Acrolein co-treated with methacrylaldehyde co-treated with alpha-pinene co-treated with Ozone] results in increased oxidation of SHQ1 mRNA (PMID 32699268)
- [Air Pollutants results in increased abundance of [Acrolein co-treated with methacrylaldehyde co-treated with alpha-pinene co-treated with Ozone]] which results in increased oxidation of SHQ1 mRNA (PMID 32699268)
- [Acrolein co-treated with methacrylaldehyde co-treated with alpha-pinene co-treated with Ozone] results in decreased expression of and results in increased oxidation of SIPA1 mRNA (PMID 32699268)
- [Air Pollutants results in increased abundance of [Acrolein co-treated with methacrylaldehyde co-treated with alpha-pinene co-treated with Ozone]] which results in decreased expression of and results in increased oxidation of SIPA1 mRNA (PMID 32699268)
- [Acrolein co-treated with methacrylaldehyde co-treated with alpha-pinene co-treated with Ozone] results in decreased expression of SIPA1L1 mRNA (PMID 32699268)
- [Air Pollutants results in increased abundance of [Acrolein co-treated with methacrylaldehyde co-treated with alpha-pinene co-treated with Ozone]] which results in decreased expression of SIPA1L1 mRNA (PMID 32699268)
- [Acrolein co-treated with methacrylaldehyde co-treated with alpha-pinene co-treated with Ozone] results in decreased expression of SIRT7 mRNA (PMID 32699268)
- [Air Pollutants results in increased abundance of [Acrolein co-treated with methacrylaldehyde co-treated with alpha-pinene co-treated with Ozone]] which results in decreased expression of SIRT7 mRNA (PMID 32699268)
- [Acrolein co-treated with methacrylaldehyde co-treated with alpha-pinene co-treated with Ozone] results in increased oxidation of SIVA1 mRNA (PMID 32699268)
- [Air Pollutants results in increased abundance of [Acrolein co-treated with methacrylaldehyde co-treated with alpha-pinene co-treated with Ozone]] which results in increased oxidation of SIVA1 mRNA (PMID 32699268)
- [Acrolein co-treated with methacrylaldehyde co-treated with alpha-pinene co-treated with Ozone] results in increased expression of SKIC8 mRNA (PMID 32699268)
- [Air Pollutants results in increased abundance of [Acrolein co-treated with methacrylaldehyde co-treated with alpha-pinene co-treated with Ozone]] which results in increased expression of SKIC8 mRNA (PMID 32699268)
- [Acrolein co-treated with methacrylaldehyde co-treated with alpha-pinene co-treated with Ozone] results in decreased expression of SLC16A3 mRNA (PMID 32699268)
- [Air Pollutants results in increased abundance of [Acrolein co-treated with methacrylaldehyde co-treated with alpha-pinene co-treated with Ozone]] which results in decreased expression of SLC16A3 mRNA (PMID 32699268)
- [Acrolein co-treated with methacrylaldehyde co-treated with alpha-pinene co-treated with Ozone] results in increased expression of SLC16A4 mRNA (PMID 32699268)
- [Air Pollutants results in increased abundance of [Acrolein co-treated with methacrylaldehyde co-treated with alpha-pinene co-treated with Ozone]] which results in increased expression of SLC16A4 mRNA (PMID 32699268)
- [Acrolein co-treated with methacrylaldehyde co-treated with alpha-pinene co-treated with Ozone] results in decreased expression of SLC16A6 mRNA (PMID 32699268)
- [Air Pollutants results in increased abundance of [Acrolein co-treated with methacrylaldehyde co-treated with alpha-pinene co-treated with Ozone]] which results in decreased expression of SLC16A6 mRNA (PMID 32699268)
- [Acrolein co-treated with methacrylaldehyde co-treated with alpha-pinene co-treated with Ozone] results in decreased expression of SLC16A7 mRNA (PMID 32699268)
- [Air Pollutants results in increased abundance of [Acrolein co-treated with methacrylaldehyde co-treated with alpha-pinene co-treated with Ozone]] which results in decreased expression of SLC16A7 mRNA (PMID 32699268)
- [Acrolein co-treated with methacrylaldehyde co-treated with alpha-pinene co-treated with Ozone] results in increased oxidation of SLC20A1 mRNA (PMID 32699268)
- [Air Pollutants results in increased abundance of [Acrolein co-treated with methacrylaldehyde co-treated with alpha-pinene co-treated with Ozone]] which results in increased oxidation of SLC20A1 mRNA (PMID 32699268)
- [Acrolein co-treated with methacrylaldehyde co-treated with alpha-pinene co-treated with Ozone] results in increased expression of SLC20A2 mRNA (PMID 32699268)
- [Air Pollutants results in increased abundance of [Acrolein co-treated with methacrylaldehyde co-treated with alpha-pinene co-treated with Ozone]] which results in increased expression of SLC20A2 mRNA (PMID 32699268)
- [Acrolein co-treated with methacrylaldehyde co-treated with alpha-pinene co-treated with Ozone] results in increased expression of SLC24A1 mRNA (PMID 32699268)
- [Air Pollutants results in increased abundance of [Acrolein co-treated with methacrylaldehyde co-treated with alpha-pinene co-treated with Ozone]] which results in increased expression of SLC24A1 mRNA (PMID 32699268)
- [Acrolein co-treated with methacrylaldehyde co-treated with alpha-pinene co-treated with Ozone] results in increased oxidation of SLC25A13 mRNA (PMID 32699268)
- [Air Pollutants results in increased abundance of [Acrolein co-treated with methacrylaldehyde co-treated with alpha-pinene co-treated with Ozone]] which results in increased oxidation of SLC25A13 mRNA (PMID 32699268)
- [Acrolein co-treated with methacrylaldehyde co-treated with alpha-pinene co-treated with Ozone] results in increased oxidation of SLC25A22 mRNA (PMID 32699268)
- [Air Pollutants results in increased abundance of [Acrolein co-treated with methacrylaldehyde co-treated with alpha-pinene co-treated with Ozone]] which results in increased oxidation of SLC25A22 mRNA (PMID 32699268)
- [Acrolein co-treated with methacrylaldehyde co-treated with alpha-pinene co-treated with Ozone] results in decreased expression of SLC25A25 mRNA (PMID 32699268)
- [Air Pollutants results in increased abundance of [Acrolein co-treated with methacrylaldehyde co-treated with alpha-pinene co-treated with Ozone]] which results in decreased expression of SLC25A25 mRNA (PMID 32699268)
- [Acrolein co-treated with methacrylaldehyde co-treated with alpha-pinene co-treated with Ozone] results in increased expression of SLC25A3 mRNA (PMID 32699268)
- [Acrolein co-treated with methacrylaldehyde co-treated with Ozone] results in decreased expression of SLC25A3 mRNA (PMID 32845096)
- [Air Pollutants results in increased abundance of [Acrolein co-treated with methacrylaldehyde co-treated with alpha-pinene co-treated with Ozone]] which results in increased expression of SLC25A3 mRNA (PMID 32699268)
- [Acrolein co-treated with methacrylaldehyde co-treated with alpha-pinene co-treated with Ozone] results in decreased expression of SLC25A32 mRNA (PMID 32699268)
- [Air Pollutants results in increased abundance of [Acrolein co-treated with methacrylaldehyde co-treated with alpha-pinene co-treated with Ozone]] which results in decreased expression of SLC25A32 mRNA (PMID 32699268)
- [Acrolein co-treated with methacrylaldehyde co-treated with alpha-pinene co-treated with Ozone] results in increased oxidation of SLC25A36 mRNA (PMID 32699268)
- [Air Pollutants results in increased abundance of [Acrolein co-treated with methacrylaldehyde co-treated with alpha-pinene co-treated with Ozone]] which results in increased oxidation of SLC25A36 mRNA (PMID 32699268)
- [Acrolein co-treated with methacrylaldehyde co-treated with alpha-pinene co-treated with Ozone] results in decreased expression of SLC25A37 mRNA (PMID 32699268)
- [Air Pollutants results in increased abundance of [Acrolein co-treated with methacrylaldehyde co-treated with alpha-pinene co-treated with Ozone]] which results in decreased expression of SLC25A37 mRNA (PMID 32699268)
- [Acrolein co-treated with methacrylaldehyde co-treated with Ozone] results in increased oxidation of SLC25A39 mRNA (PMID 32845096)
- [Acrolein co-treated with methacrylaldehyde co-treated with alpha-pinene co-treated with Ozone] results in decreased expression of SLC25A44 mRNA (PMID 32699268)
- [Air Pollutants results in increased abundance of [Acrolein co-treated with methacrylaldehyde co-treated with alpha-pinene co-treated with Ozone]] which results in decreased expression of SLC25A44 mRNA (PMID 32699268)
- [Acrolein co-treated with methacrylaldehyde co-treated with Ozone] results in increased oxidation of SLC25A46 mRNA (PMID 32845096)
- [Acrolein co-treated with methacrylaldehyde co-treated with alpha-pinene co-treated with Ozone] results in increased oxidation of SLC25A5 mRNA (PMID 32699268)
- [Air Pollutants results in increased abundance of [Acrolein co-treated with methacrylaldehyde co-treated with alpha-pinene co-treated with Ozone]] which results in increased oxidation of SLC25A5 mRNA (PMID 32699268)
- [Acrolein co-treated with methacrylaldehyde co-treated with alpha-pinene co-treated with Ozone] results in increased expression of SLC26A11 mRNA (PMID 32699268)
- [Air Pollutants results in increased abundance of [Acrolein co-treated with methacrylaldehyde co-treated with alpha-pinene co-treated with Ozone]] which results in increased expression of SLC26A11 mRNA (PMID 32699268)
- [Acrolein co-treated with methacrylaldehyde co-treated with alpha-pinene co-treated with Ozone] results in increased oxidation of SLC26A6 mRNA (PMID 32699268)
- [Air Pollutants results in increased abundance of [Acrolein co-treated with methacrylaldehyde co-treated with alpha-pinene co-treated with Ozone]] which results in increased oxidation of SLC26A6 mRNA (PMID 32699268)
- [Acrolein co-treated with methacrylaldehyde co-treated with alpha-pinene co-treated with Ozone] results in decreased expression of SLC29A1 mRNA (PMID 32699268)
- [Acrolein co-treated with methacrylaldehyde co-treated with Ozone] results in decreased expression of SLC29A1 mRNA (PMID 32845096)
- [Air Pollutants results in increased abundance of [Acrolein co-treated with methacrylaldehyde co-treated with alpha-pinene co-treated with Ozone]] which results in decreased expression of SLC29A1 mRNA (PMID 32699268)
- [Acrolein co-treated with methacrylaldehyde co-treated with alpha-pinene co-treated with Ozone] results in increased expression of SLC29A2 mRNA (PMID 32699268)
- [Air Pollutants results in increased abundance of [Acrolein co-treated with methacrylaldehyde co-treated with alpha-pinene co-treated with Ozone]] which results in increased expression of SLC29A2 mRNA (PMID 32699268)
- [Acrolein co-treated with methacrylaldehyde co-treated with alpha-pinene co-treated with Ozone] results in increased oxidation of SLC30A6 mRNA (PMID 32699268)
- [Air Pollutants results in increased abundance of [Acrolein co-treated with methacrylaldehyde co-treated with alpha-pinene co-treated with Ozone]] which results in increased oxidation of SLC30A6 mRNA (PMID 32699268)
- [Acrolein co-treated with methacrylaldehyde co-treated with alpha-pinene co-treated with Ozone] results in increased oxidation of SLC35A1 mRNA (PMID 32699268)
- [Air Pollutants results in increased abundance of [Acrolein co-treated with methacrylaldehyde co-treated with alpha-pinene co-treated with Ozone]] which results in increased oxidation of SLC35A1 mRNA (PMID 32699268)
- [Acrolein co-treated with methacrylaldehyde co-treated with alpha-pinene co-treated with Ozone] results in increased oxidation of SLC35B2 mRNA (PMID 32699268)
- [Air Pollutants results in increased abundance of [Acrolein co-treated with methacrylaldehyde co-treated with alpha-pinene co-treated with Ozone]] which results in increased oxidation of SLC35B2 mRNA (PMID 32699268)
- [Acrolein co-treated with methacrylaldehyde co-treated with alpha-pinene co-treated with Ozone] results in increased oxidation of SLC35E1 mRNA (PMID 32699268)
- [Air Pollutants results in increased abundance of [Acrolein co-treated with methacrylaldehyde co-treated with alpha-pinene co-treated with Ozone]] which results in increased oxidation of SLC35E1 mRNA (PMID 32699268)
- [Acrolein co-treated with methacrylaldehyde co-treated with alpha-pinene co-treated with Ozone] results in increased oxidation of SLC35F5 mRNA (PMID 32699268)
- [Air Pollutants results in increased abundance of [Acrolein co-treated with methacrylaldehyde co-treated with alpha-pinene co-treated with Ozone]] which results in increased oxidation of SLC35F5 mRNA (PMID 32699268)
- [Acrolein co-treated with methacrylaldehyde co-treated with alpha-pinene co-treated with Ozone] results in decreased expression of and results in increased oxidation of SLC37A3 mRNA (PMID 32699268)
- [Air Pollutants results in increased abundance of [Acrolein co-treated with methacrylaldehyde co-treated with alpha-pinene co-treated with Ozone]] which results in decreased expression of and results in increased oxidation of SLC37A3 mRNA (PMID 32699268)
- [Acrolein co-treated with methacrylaldehyde co-treated with alpha-pinene co-treated with Ozone] affects the expression of SLC37A4 mRNA (PMID 32699268)
- [Air Pollutants results in increased abundance of [Acrolein co-treated with methacrylaldehyde co-treated with alpha-pinene co-treated with Ozone]] which affects the expression of SLC37A4 mRNA (PMID 32699268)
- [Acrolein co-treated with methacrylaldehyde co-treated with Ozone] results in increased expression of SLC38A10 mRNA (PMID 32845096)
- [Acrolein co-treated with methacrylaldehyde co-treated with alpha-pinene co-treated with Ozone] results in decreased expression of SLC38A12 mRNA (PMID 32699268)
- [Air Pollutants results in increased abundance of [Acrolein co-treated with methacrylaldehyde co-treated with alpha-pinene co-treated with Ozone]] which results in decreased expression of SLC38A12 mRNA (PMID 32699268)
- [Acrolein co-treated with methacrylaldehyde co-treated with alpha-pinene co-treated with Ozone] affects the expression of SLC38A2 mRNA (PMID 32699268)
- [Air Pollutants results in increased abundance of [Acrolein co-treated with methacrylaldehyde co-treated with alpha-pinene co-treated with Ozone]] which affects the expression of SLC38A2 mRNA (PMID 32699268)
- [Acrolein co-treated with methacrylaldehyde co-treated with alpha-pinene co-treated with Ozone] results in increased oxidation of SLC38A5 mRNA (PMID 32699268)
- [Air Pollutants results in increased abundance of [Acrolein co-treated with methacrylaldehyde co-treated with alpha-pinene co-treated with Ozone]] which results in increased oxidation of SLC38A5 mRNA (PMID 32699268)
- [Acrolein co-treated with methacrylaldehyde co-treated with alpha-pinene co-treated with Ozone] results in increased oxidation of SLC39A10 mRNA (PMID 32699268)
- [Air Pollutants results in increased abundance of [Acrolein co-treated with methacrylaldehyde co-treated with alpha-pinene co-treated with Ozone]] which results in increased oxidation of SLC39A10 mRNA (PMID 32699268)
- [Acrolein co-treated with methacrylaldehyde co-treated with alpha-pinene co-treated with Ozone] results in increased expression of SLC39A9 mRNA (PMID 32699268)
- [Air Pollutants results in increased abundance of [Acrolein co-treated with methacrylaldehyde co-treated with alpha-pinene co-treated with Ozone]] which results in increased expression of SLC39A9 mRNA (PMID 32699268)
- [Acrolein co-treated with methacrylaldehyde co-treated with alpha-pinene co-treated with Ozone] results in decreased expression of SLC3A2 mRNA (PMID 32699268)
- [Air Pollutants results in increased abundance of [Acrolein co-treated with methacrylaldehyde co-treated with alpha-pinene co-treated with Ozone]] which results in decreased expression of SLC3A2 mRNA (PMID 32699268)
- [Acrolein co-treated with methacrylaldehyde co-treated with alpha-pinene co-treated with Ozone] results in increased oxidation of SLC43A3 mRNA (PMID 32699268)
- [Acrolein co-treated with methacrylaldehyde co-treated with Ozone] results in increased oxidation of SLC43A3 mRNA (PMID 32845096)
- [Air Pollutants results in increased abundance of [Acrolein co-treated with methacrylaldehyde co-treated with alpha-pinene co-treated with Ozone]] which results in increased oxidation of SLC43A3 mRNA (PMID 32699268)
- [Acrolein co-treated with methacrylaldehyde co-treated with alpha-pinene co-treated with Ozone] results in increased oxidation of SLC44A1 mRNA (PMID 32699268)
- [Air Pollutants results in increased abundance of [Acrolein co-treated with methacrylaldehyde co-treated with alpha-pinene co-treated with Ozone]] which results in increased oxidation of SLC44A1 mRNA (PMID 32699268)
- [Acrolein co-treated with methacrylaldehyde co-treated with alpha-pinene co-treated with Ozone] results in decreased expression of SLC4A7 mRNA (PMID 32699268)
- [Air Pollutants results in increased abundance of [Acrolein co-treated with methacrylaldehyde co-treated with alpha-pinene co-treated with Ozone]] which results in decreased expression of SLC4A7 mRNA (PMID 32699268)
- [Acrolein co-treated with methacrylaldehyde co-treated with alpha-pinene co-treated with Ozone] affects the expression of SLC52A2 mRNA (PMID 32699268)
- [Air Pollutants results in increased abundance of [Acrolein co-treated with methacrylaldehyde co-treated with alpha-pinene co-treated with Ozone]] which affects the expression of SLC52A2 mRNA (PMID 32699268)
- [Acrolein co-treated with methacrylaldehyde co-treated with alpha-pinene co-treated with Ozone] results in increased expression of SLC67A2 mRNA (PMID 32699268)
- [Air Pollutants results in increased abundance of [Acrolein co-treated with methacrylaldehyde co-treated with alpha-pinene co-treated with Ozone]] which results in increased expression of SLC67A2 mRNA (PMID 32699268)
- [Acrolein co-treated with methacrylaldehyde co-treated with alpha-pinene co-treated with Ozone] results in increased oxidation of SLC6A6 mRNA (PMID 32699268)
- [Air Pollutants results in increased abundance of [Acrolein co-treated with methacrylaldehyde co-treated with alpha-pinene co-treated with Ozone]] which results in increased oxidation of SLC6A6 mRNA (PMID 32699268)
- [Acrolein co-treated with methacrylaldehyde co-treated with alpha-pinene co-treated with Ozone] results in decreased expression of SLC7A11 mRNA (PMID 32699268)
- [Air Pollutants results in increased abundance of [Acrolein co-treated with methacrylaldehyde co-treated with alpha-pinene co-treated with Ozone]] which results in decreased expression of SLC7A11 mRNA (PMID 32699268)
- [Acrolein co-treated with methacrylaldehyde co-treated with alpha-pinene co-treated with Ozone] results in decreased expression of and results in increased oxidation of SLC7A2 mRNA (PMID 32699268)
- [Air Pollutants results in increased abundance of [Acrolein co-treated with methacrylaldehyde co-treated with alpha-pinene co-treated with Ozone]] which results in decreased expression of and results in increased oxidation of SLC7A2 mRNA (PMID 32699268)
- [Acrolein co-treated with methacrylaldehyde co-treated with Ozone] results in increased oxidation of SLC9A3R1 mRNA (PMID 32845096)
- [Acrolein co-treated with methacrylaldehyde co-treated with alpha-pinene co-treated with Ozone] results in increased expression of SLC9A6 mRNA (PMID 32699268)
- [Acrolein co-treated with methacrylaldehyde co-treated with Ozone] results in increased expression of SLC9A6 mRNA (PMID 32845096)
- [Air Pollutants results in increased abundance of [Acrolein co-treated with methacrylaldehyde co-treated with alpha-pinene co-treated with Ozone]] which results in increased expression of SLC9A6 mRNA (PMID 32699268)
- [Acrolein co-treated with methacrylaldehyde co-treated with alpha-pinene co-treated with Ozone] results in increased oxidation of SLTM mRNA (PMID 32699268)
- [Acrolein co-treated with methacrylaldehyde co-treated with Ozone] results in decreased expression of SLTM mRNA (PMID 32845096)
- [Air Pollutants results in increased abundance of [Acrolein co-treated with methacrylaldehyde co-treated with alpha-pinene co-treated with Ozone]] which results in increased oxidation of SLTM mRNA (PMID 32699268)
- [Acrolein co-treated with methacrylaldehyde co-treated with alpha-pinene co-treated with Ozone] results in increased expression of SLX1A-SULT1A3 mRNA (PMID 32699268)
- [Air Pollutants results in increased abundance of [Acrolein co-treated with methacrylaldehyde co-treated with alpha-pinene co-treated with Ozone]] which results in increased expression of SLX1A-SULT1A3 mRNA (PMID 32699268)
- [Acrolein co-treated with methacrylaldehyde co-treated with alpha-pinene co-treated with Ozone] results in increased expression of and results in increased oxidation of SMARCA2 mRNA (PMID 32699268)
- [Air Pollutants results in increased abundance of [Acrolein co-treated with methacrylaldehyde co-treated with alpha-pinene co-treated with Ozone]] which results in increased expression of and results in increased oxidation of SMARCA2 mRNA (PMID 32699268)
- [Acrolein co-treated with methacrylaldehyde co-treated with alpha-pinene co-treated with Ozone] results in increased oxidation of SMARCA4 mRNA (PMID 32699268)
- [Air Pollutants results in increased abundance of [Acrolein co-treated with methacrylaldehyde co-treated with alpha-pinene co-treated with Ozone]] which results in increased oxidation of SMARCA4 mRNA (PMID 32699268)
- [Acrolein co-treated with methacrylaldehyde co-treated with alpha-pinene co-treated with Ozone] results in increased oxidation of SMARCD3 mRNA (PMID 32699268)
- [Air Pollutants results in increased abundance of [Acrolein co-treated with methacrylaldehyde co-treated with alpha-pinene co-treated with Ozone]] which results in increased oxidation of SMARCD3 mRNA (PMID 32699268)
- [Acrolein co-treated with methacrylaldehyde co-treated with alpha-pinene co-treated with Ozone] results in increased expression of SMARCE1 mRNA (PMID 32699268)
- [Air Pollutants results in increased abundance of [Acrolein co-treated with methacrylaldehyde co-treated with alpha-pinene co-treated with Ozone]] which results in increased expression of SMARCE1 mRNA (PMID 32699268)
- [Acrolein co-treated with methacrylaldehyde co-treated with alpha-pinene co-treated with Ozone] results in increased oxidation of SMCHD1 mRNA (PMID 32699268)
- [Air Pollutants results in increased abundance of [Acrolein co-treated with methacrylaldehyde co-treated with alpha-pinene co-treated with Ozone]] which results in increased oxidation of SMCHD1 mRNA (PMID 32699268)
- [Acrolein co-treated with methacrylaldehyde co-treated with Ozone] results in increased expression of SMG1P3 mRNA (PMID 32845096)
- [Acrolein co-treated with methacrylaldehyde co-treated with alpha-pinene co-treated with Ozone] results in increased expression of and results in increased oxidation of SMIM7 mRNA (PMID 32699268)
- [Air Pollutants results in increased abundance of [Acrolein co-treated with methacrylaldehyde co-treated with alpha-pinene co-treated with Ozone]] which results in increased expression of and results in increased oxidation of SMIM7 mRNA (PMID 32699268)
